Pathway: L-lysine biosynthesis via DAP pathway
Organism: Leifsonia xyli subsp. xyli (strain CTCB07)

Class: Amino-acid biosynthesis

Sub-pathway: DL-2,6-diaminopimelate from LL-2,6-diaminopimelate
Step 1 of 1: Diaminopimelate epimerase, gene dapF (Lxx15970), UniProt Q6AE05, EC 5.1.1.7
  (2S,6S)-2,6-diaminopimelate = meso-2,6-diaminopimelate [RHEA:15393]
  Location: Cytoplasm
  Evidence for the pathway: by sequence model
